Possible Homo sapiens genes, matched automatically to the figure's text: YWHAE, SORT1, MATK, ARHGDIG, ARHGDIA, SHC3, IRAK4, SOS1, MAP3K3, SOST, IRAK3, KRAS, CAMK2D, HRAS, BAD, PRDM4, RAF1, RELA, CRK, CRKL, RAP1A, JUN, BAX, TP73, SART1, GAB1, MAPK4
Possible Mus musculus genes, matched automatically to the figure's text: Ywhae, Sort1, Matk, Arhgdig, Arhgdia, Shc3, Ng, Irak4, Sos1, Map3k3, Sost, Irak3, Kras, Camk2d, Hras, Nras, Bad, pk, Prdm4, Raf1, Rela, Braf, Mapk10, Crk, Crkl, Rap1a, Jun, Bax, Sart1, Gab1, am, Mapk1, Mapk4

Caption: Enriched KEGG neurotrophin signaling network following perinatal nicotine exposure in DA neurons. The neurotrophin signaling pathway describes the activation of multiple intracellular signal transduction pathways through the binding of Ntrk2 (TrkB) to Bdnf on the cell membrane. Our results predicted that Ntrk2 was targeted by miR-204-5p (dark blue). Additionally, rno-miR-195-5p (dark blue) was predicted to target Ikbkb. The predicted interaction of both miRNAs on the neurotrophin signaling pathway was significant (p < 0.01).Light blue nodes are significantly downregulated DEGs in the results and yellow nodes are genes that were not detected or not significantly in the results. In addition to significance, location of the mRNA has been indicated by color (pink for membrane, orange for nucleus, otherwise cytoplasm).
Paper: Investigating the genetic profile of dopaminergic neurons in the VTA in response to perinatal nicotine exposure using mRNA-miRNA analyses. Renee F. Keller, et al. Sci Rep. 2018;8:13769. PMC6137108, F4
Pathway figure: Enriched KEGG neurotrophin signaling network following perinatal nicotine exposure in DA neurons
